SBML model, repository ICB-DCM/solverstudy: kim3

Compartments: compartment (size 1) GO:0005623

Species
- P1: initial 0.1; CHEBI:36080; KEGG C00017
- P1_prime: initial 0.1; CHEBI:36080; KEGG C00017
- P2: initial 1; CHEBI:36080; KEGG C00017
- P2_prime: initial 1; CHEBI:36080; KEGG C00017
- P3_prime: initial 0.1; CHEBI:36080; KEGG C00017
- R1: initial 0.01; CHEBI:33699; KEGG C00046
- R2: initial 0.1; CHEBI:33699; KEGG C00046

Reactions
1. React1: (nothing) => R1
   rate = i1
   GO:0009299
2. React10: R2 => (nothing)
   rate = d_R2 * R2
   GO:0006402
3. React11: (nothing) => P2
   modifier: R2 (raises the rate)
   rate = sP2R2 * R2
   GO:0006412
4. React12: P2 => (nothing)
   rate = d_P2 * P2
   GO:0030163
5. React13: (nothing) => P2_prime
   modifier: P2 (raises the rate)
   rate = sP2_prime_P2 * P2
   GO:0006464
6. React14: (nothing) => P2_prime
   modifier: P1_prime
   rate = s2 / (1 + P1_prime^n)
7. React15: P2_prime => (nothing)
   rate = d_P2_prime * P2_prime
   GO:0030163
8. React16: (nothing) => P3_prime
   modifier: P2_prime (raises the rate)
   rate = sP3_prime_P2_prime * P2_prime^n / (1 + P2_prime^n)
9. React17: P3_prime => (nothing)
   rate = d_P3_prime * P3_prime
   GO:0030163
10. React2: R1 => (nothing)
   rate = d_R1 * R1
   GO:0006402
11. React3: (nothing) => P1
   modifier: R1 (raises the rate)
   rate = sP1R1 * R1
   GO:0006412
12. React4: P1 => (nothing)
   rate = d_P1 * P1
   GO:0030163
13. React5: (nothing) => P1_prime
   modifier: P1 (raises the rate)
   rate = sP1_prime_P1 * P1
   GO:0006464
14. React6: (nothing) => P1_prime
   modifier: P2_prime (lowers the rate)
   rate = s1 / (1 + P2_prime^n)
15. React7: (nothing) => P1_prime
   modifier: P3_prime (lowers the rate)
   rate = s3 / (1 + P3_prime^n)
16. React8: P1_prime => (nothing)
   rate = d_P1_prime * P1_prime
   GO:0030163
17. React9: (nothing) => R2
   rate = i2
   GO:0009299

Rules and equations
- i2 = {1 if time >= 50 and time <= 100; otherwise 0}

Parameters
d_P1 = 0.22367; d_P1_prime = 0.37048; d_P2 = 0.22367; d_P2_prime = 0.37048; d_P3_prime = 0.37048; d_R1 = 0.23521; d_R2 = 0.23521; i1 = 0; n = 9; s1 = 0.4; s2 = 0.3; s3 = 0.2
sP1R1 = 0.47305; sP1_prime_P1 = 0.28687; sP2R2 = 0.47305; sP2_prime_P2 = 0.28687; sP3_prime_P2_prime = 0.5